Syrosingopine (JAN/INN)
KEGG drug D01659
Also called: Siringina (TN)

Properties
Formula: C35H42N2O11
Exact mass: 666.2789
Mol weight: 666.71

Efficacy
Antihypertensive

Interactions
Drug interaction

Class
Cardiovascular agent
DG01738  Centrally-acting antiadrenergic
DG01737  Rauwolfia alkaloid

Classification
Drug groups > Cardiovascular agent > DG01738  Centrally-acting antiadrenergic > DG01737  Rauwolfia alkaloid

Comment
Rauwolfia alkaloid

Cross-references
CAS: 84-36-6
PubChem: 7848722
LigandBox: D01659
NIKKAJI: J3.879B
